Purine metabolism in Pseudomonas aeruginosa UCBPP-PA14
Subsystem of Pseudomonas aeruginosa PA14 (BioModels MODEL2205090001), a genome-scale metabolic model of Pseudomonas aeruginosa UCBPP-PA14. It holds 64 reactions and 69 genes.
The model assigns no subsystems; reactions are grouped by the KEGG pathway of their KEGG reaction, so a group may be only a fragment of its pathway.

1. Adenylate cyclase (ADNCYC), EC 4.6.1.1
   ATP -> CAMP + Diphosphate  (cytosol)
   Genes: PA14_36345 or PA14_69610 or PA14_22620
   Rhea 15389, 15390; KEGG R00089; MetaNetX MNXR95444

2. 3',5'-cyclic-nucleotide phosphodiesterase (PDE1), EC 3.1.4.53, 3.1.4.17
   CAMP + H2O -> AMP + H+  (cytosol)
   Genes: PA14_65690
   Rhea 25278, 25279; KEGG R00191; MetaNetX MNXR95886

3. Allantoate amidinohydrolase  reversible (ALLTAHr), EC 3.5.3.4
   Allantoate + H2O <-> (-)-Ureidoglycolate + Urea  (cytosol)
   Genes: PA14_44850
   Rhea 11016, 11017; KEGG R02422; MetaNetX MNXR95767

4. Ureidoglycolate hydrolase (UGLYCH), EC 3.5.3.19, 3.5.1.116, 4.3.2.3
   2 H+ + H2O + (-)-Ureidoglycolate -> CO2 + Glyoxylate + 2 Ammonium  (cytosol)
   Genes: PA14_44860
   Rhea 19809, 19810; KEGG R00469; MetaNetX MNXR105091

5. Urease (UREA), EC 3.5.1.5
   2 H+ + H2O + Urea -> CO2 + 2 Ammonium  (cytosol)
   Genes: PA14_64350 and PA14_64370 and PA14_64390 and PA14_64335 and PA14_64650 and PA14_64660 and PA14_64670 and PA14_64680
   Rhea 20557, 20558; KEGG R00131; MetaNetX MNXR105153

6. Ap4A hydrolase (AP4AH), EC 3.6.1.41
   P1,P4-Bis(5'-adenosyl) tetraphosphate + H2O -> 2 ADP + 2 H+  (cytosol)
   Genes: PA14_07700
   Rhea 24252, 24253; KEGG R00125; MetaNetX MNXR95856

7. Carbamate kinase (CBMKr), EC 2.7.2.2
   ATP + CO2 + Ammonium <-> ADP + Carbamoyl phosphate + 2 H+  (cytosol)
   Genes: PA14_68350
   Rhea 10152, 10153; KEGG R00150; MetaNetX MNXR96482

8. Deoxyadenylate kinase (DADK), EC 2.7.4.3, 2.7.4.11, 2.7.4.13
   ATP + DAMP <-> ADP + DADP  (cytosol)
   Genes: PA14_16700
   Rhea 23100, 23101; KEGG R01547; MetaNetX MNXR96117

9. Nucleoside-diphosphate kinase (ATP:dADP) (NDPK8), EC 2.7.4.6
   ATP + DADP <-> ADP + DATP  (cytosol)
   Genes: PA14_14820
   Rhea 27674, 27675; KEGG R01137; MetaNetX MNXR101940

10. Glutamine phosphoribosyldiphosphate amidotransferase (GLUPRT), EC 2.4.2.14
   L-Glutamine + H2O + 5-Phospho-alpha-D-ribose 1-diphosphate -> L-Glutamate + Diphosphate + 5-Phospho-beta-D-ribosylamine  (cytosol)
   Genes: PA14_23920
   Rhea 14905, 14906; KEGG R01072; MetaNetX MNXR100287

11. Phosphoribosylglycinamide synthase (PRAGSr), EC 6.3.4.13
   ATP + Glycine + 5-Phospho-beta-D-ribosylamine <-> ADP + N1-(5-Phospho-D-ribosyl)glycinamide + H+ + Phosphate  (cytosol)
   Genes: PA14_64220
   KEGG R04144; MetaNetX MNXR103139

12. Phosphoribosylglycinamide formyltransferase (GARFT), EC 2.1.2.2
   10-Formyltetrahydrofolate + N1-(5-Phospho-D-ribosyl)glycinamide -> N2-Formyl-N1-(5-phospho-D-ribosyl)glycinamide + H+ + 5,6,7,8-Tetrahydrofolate  (cytosol)
   Genes: PA14_52050 or PA14_15890
   Rhea 15053, 15054; KEGG R04325; MetaNetX MNXR99623

13. Phosphoribosylaminoimidazolecarboxamide formyltransferase (AICART), EC 2.1.2.3, 3.5.4.10
   10-Formyltetrahydrofolate + 5-Amino-1-(5-Phospho-D-ribosyl)imidazole-4-carboxamide <-> 5-Formamido-1-(5-phospho-D-ribosyl)imidazole-4-carboxamide + 5,6,7,8-Tetrahydrofolate  (cytosol)
   Genes: PA14_64200
   Rhea 22192, 22193; KEGG R04560; MetaNetX MNXR95639

14. IMP cyclohydrolase (IMPC), EC 3.5.4.10, 2.1.2.3
   H2O + IMP <-> 5-Formamido-1-(5-phospho-D-ribosyl)imidazole-4-carboxamide  (cytosol)
   Genes: PA14_64200
   Rhea 18445, 18446; KEGG R01127; MetaNetX MNXR100783

15. GTP diphosphokinase (GTPDPK), EC 2.7.6.5
   ATP + GTP -> AMP + Guanosine 3'-diphosphate 5'-triphosphate + H+  (cytosol)
   Genes: PA14_52180
   Rhea 22088, 22089; KEGG R00429; MetaNetX MNXR100457

16. Guanosine-5'-triphosphate,3'-diphosphate diphosphatase (GTPDPDP), EC 3.6.1.40, 3.6.1.11
   Guanosine 3'-diphosphate 5'-triphosphate + H2O -> H+ + Phosphate + Guanosine 3',5'-bis(diphosphate)  (cytosol)
   Genes: PA14_69220
   Rhea 13073, 13074; KEGG R03409; MetaNetX MNXR100099

17. Guanosine-3',5'-bis(diphosphate) 3'-diphosphatase (PPGPPDP), EC 3.1.7.2, 2.7.6.5
   H2O + Guanosine 3',5'-bis(diphosphate) -> GDP + Diphosphate  (cytosol)
   Genes: PA14_05600 or PA14_70470
   Rhea 14253, 14254; KEGG R00336; MetaNetX MNXR103109

18. Guanylate cyclase (GUACYC), EC 4.6.1.2, 4.6.1.1, 2.7.7.65
   GTP -> 3',5'-Cyclic GMP + Diphosphate  (cytosol)
   Genes: PA14_04420 or PA14_45930 or PA14_42220 or PA14_16500 or PA14_72420 or PA14_49890
   Rhea 13665, 13666; KEGG R00434; MetaNetX MNXR100463

19. 3',5'-cyclic-nucleotide phosphodiesterase (PDE4), EC 3.1.4.35, 3.1.4.17
   3',5'-Cyclic GMP + H2O -> GMP + H+  (cytosol)
   Genes: PA14_53140 or PA14_21190 or PA14_14530 or PA14_56790
   Rhea 16958, 16957; KEGG R01234; MetaNetX MNXR100078

20. Guanylate kinase (GMP:ATP) (GK1), EC 2.7.4.8
   ATP + GMP <-> ADP + GDP  (cytosol)
   Genes: PA14_70440
   Rhea 20780, 20781; KEGG R00332; MetaNetX MNXR100144

21. 5'-nucleotidase (GMP) (NTD9), EC 3.1.3.5
   GMP + H2O -> Guanosine + Phosphate  (cytosol)
   Genes: PA14_17450
   Rhea 27714, 27715; KEGG R01227; MetaNetX MNXR100381

22. Ribosylpyrimidine nucleosidase (GNNUC), EC 3.2.2.8, 3.2.2.1
   Guanosine + H2O -> Guanine + D-Ribose  (cytosol)
   Genes: PA14_01760
   Rhea 30771, 30772; KEGG R01677; MetaNetX MNXR100392

23. Guanine deaminase (GUAD), EC 3.5.4.3
   Guanine + H+ + H2O -> Ammonium + Xanthine  (cytosol)
   Genes: PA14_44770 or PA14_01660
   Rhea 14665, 14666; KEGG R01676; MetaNetX MNXR100464

24. Xanthine dehydrogenase (XAND), EC 1.17.1.4
   H2O + Nicotinamide adenine dinucleotide + Xanthine -> H+ + Nicotinamide adenine dinucleotide - reduced + Urate  (cytosol)
   Genes: PA14_44740 and PA14_44710 and PA14_44760
   Rhea 16669, 16670; KEGG R02103; MetaNetX MNXR105225

25. Urate oxidase (URO_c), EC 1.7.3.3
   H2O + O2 + Urate -> 5-Hydroxyisourate + Hydrogen peroxide + H+  (cytosol)
   Genes: PA14_34050
   Rhea 21368, 21369; KEGG R02106; MetaNetX MNXR105144

26. Hydroxyisourate hydrolase (HIUH_c), EC 3.5.2.17
   5-Hydroxyisourate + H2O <-> 5-Hydroxy-2-oxo-4-ureido-2,5-dihydro-1H-imidazole-5-carboxylate  (cytosol)
   Genes: PA14_44820
   Rhea 23736, 23737; KEGG R06601; MetaNetX MNXR100652

27. Xanthine phosphoribosyltransferase (XPPT), EC 2.4.2.8, 2.4.2.22
   5-Phospho-alpha-D-ribose 1-diphosphate + Xanthine -> Diphosphate + Xanthosine 5'-phosphate  (cytosol)
   Genes: PA14_61460 or PA14_69940
   Rhea 10800, 10801; KEGG R02142; MetaNetX MNXR105243

28. GMP synthase (GMPS2), EC 6.3.5.2
   ATP + L-Glutamine + H2O + Xanthosine 5'-phosphate -> AMP + L-Glutamate + GMP + 2 H+ + Diphosphate  (cytosol)
   Genes: PA14_15340
   Rhea 11680, 11681; KEGG R01231; MetaNetX MNXR100384

29. 5'-nucleotidase (XMP) (NTD10), EC 3.1.3.5
   H2O + Xanthosine 5'-phosphate -> Phosphate + Xanthosine  (cytosol)
   Genes: PA14_17450
   Rhea 28530, 28531; KEGG R02719; MetaNetX MNXR102029

30. Xanthosine hydrolase (XTSNH), EC 3.2.2.1
   H2O + Xanthosine -> D-Ribose + Xanthine  (cytosol)
   Genes: PA14_01760
   Rhea 27994, 27995; KEGG R02143; MetaNetX MNXR105245

31. Guanine phosphoribosyltransferase (GUAPRT), EC 2.4.2.8, 2.4.2.22, 2.4.2.7
   Guanine + 5-Phospho-alpha-D-ribose 1-diphosphate -> GMP + Diphosphate  (cytosol)
   Genes: PA14_61460
   Rhea 25424, 25425; KEGG R01229; MetaNetX MNXR100409

32. Nucleoside-diphosphate kinase (ATP:GDP) (NDPK1), EC 2.7.4.6
   ATP + GDP <-> ADP + GTP  (cytosol)
   Genes: PA14_14820
   Rhea 27686, 27687; KEGG R00330; MetaNetX MNXR96119

33. 5'-nucleotidase (dAMP) (NTD6), EC 3.1.3.89, 3.1.3.5
   DAMP + H2O -> Deoxyadenosine + Phosphate  (cytosol)
   Genes: PA14_17450
   Rhea 29371, 29372; KEGG R02088; MetaNetX MNXR102036

34. Deoxyadenosine deaminase (DADA), EC 3.5.4.4
   Deoxyadenosine + H+ + H2O -> Deoxyinosine + Ammonium  (cytosol)
   Genes: PA14_01830
   Rhea 28190, 28191; KEGG R02556; MetaNetX MNXR97076

35. 5'-nucleotidase (AMP) (NTD7), EC 3.1.3.5
   AMP + H2O -> Adenosine + Phosphate  (cytosol)
   Genes: PA14_17450
   Rhea 29375, 29376; KEGG R00183; MetaNetX MNXR102037

36. Adenosine deaminase (ADA), EC 3.5.4.4
   Adenosine + H+ + H2O -> Inosine + Ammonium  (cytosol)
   Genes: PA14_01830
   Rhea 24408, 24409; KEGG R01560; MetaNetX MNXR95432

37. Inosine hydrolase (INSH), EC 3.2.2.8, 3.2.2.1, 3.2.2.2
   H2O + Inosine -> Hypoxanthine + D-Ribose  (cytosol)
   Genes: PA14_01760
   Rhea 16657, 16658; KEGG R01770; MetaNetX MNXR100844

38. Hypoxanthine dehydrogenase (HXAND), EC 1.17.1.4
   H2O + Hypoxanthine + Nicotinamide adenine dinucleotide -> H+ + Nicotinamide adenine dinucleotide - reduced + Xanthine  (cytosol)
   Genes: PA14_44740 and PA14_44710 and PA14_44760
   Rhea 24670, 24671; KEGG R01768; MetaNetX MNXR100747

39. Hypoxanthine phosphoribosyltransferase (Hypoxanthine) (HXPRT), EC 2.4.2.8
   Hypoxanthine + 5-Phospho-alpha-D-ribose 1-diphosphate -> IMP + Diphosphate  (cytosol)
   Genes: PA14_61460
   Rhea 17973, 17974; KEGG R01132; MetaNetX MNXR100752

40. Adenylosuccinate synthase (ADSS), EC 6.3.4.4
   L-Aspartate + GTP + IMP -> N6-(1,2-Dicarboxyethyl)-AMP + GDP + 2 H+ + Phosphate  (cytosol)
   Genes: PA14_65230
   Rhea 15753, 15754; KEGG R01135; MetaNetX MNXR95495

41. Adenylsuccinate lyase (ADSL1r), EC 4.3.2.2
   N6-(1,2-Dicarboxyethyl)-AMP <-> AMP + Fumarate  (cytosol)
   Genes: PA14_30110
   Rhea 16853, 16854; KEGG R01083; MetaNetX MNXR95493

42. Adenylosuccinate lyase (ADSL2r), EC 4.3.2.2
   (S)-2-[5-Amino-1-(5-phospho-D-ribosyl)imidazole-4-carboxamido]succinate <-> 5-Amino-1-(5-Phospho-D-ribosyl)imidazole-4-carboxamide + Fumarate  (cytosol)
   Genes: PA14_30110
   Rhea 23920, 23921; KEGG R04559; MetaNetX MNXR108966

43. IMP dehydrogenase (IMPD), EC 1.1.1.205
   H2O + IMP + Nicotinamide adenine dinucleotide -> H+ + Nicotinamide adenine dinucleotide - reduced + Xanthosine 5'-phosphate  (cytosol)
   Genes: PA14_15310
   Rhea 11708, 11709; KEGG R01130; MetaNetX MNXR100830

44. 5'-nucleotidase (IMP) (NTD11), EC 3.1.3.5, 3.1.3.99
   H2O + IMP -> Inosine + Phosphate  (cytosol)
   Genes: PA14_17450
   Rhea 27718, 27719; KEGG R01126; MetaNetX MNXR102030

45. Adenosine hydrolase (ADNUC), EC 3.2.2.1, 3.2.2.7, 3.2.2.8
   Adenosine + H2O -> Adenine + D-Ribose  (cytosol)
   Genes: PA14_01760
   Rhea 18669, 18670; KEGG R01245; MetaNetX MNXR95459

46. Adenine phosphoribosyltransferase (ADPT), EC 2.4.2.8, 2.4.2.7
   Adenine + 5-Phospho-alpha-D-ribose 1-diphosphate -> AMP + Diphosphate  (cytosol)
   Genes: PA14_44500
   Rhea 16609, 16610; KEGG R00190; MetaNetX MNXR95482

47. Purine-nucleoside phosphorylase (Adenosine) (PUNP1), EC 2.4.2.1
   Adenosine + Phosphate <-> Adenine + Alpha-D-Ribose 1-phosphate  (cytosol)
   Genes: PA14_44140
   Rhea 27642, 27643; KEGG R01561; MetaNetX MNXR103343

48. Nucleoside-triphosphatase (ATP) (NTP1), EC 3.6.4.9, 3.6.1.15, 3.6.1.3, 3.6.1.5, 3.6.1.8, 3.6.3.1, 3.6.3.10, 3.6.3.11, 3.6.3.12, 3.6.3.14, 3.6.3.15, 3.6.3.16, 3.6.3.17, 3.6.3.18, 3.6.3.19, 3.6.3.2, 3.6.3.20, 3.6.3.21, 3.6.3.22, 3.6.3.23, 3.6.3.24, 3.6.3.25, 3.6.3.26, 3.6.3.27, 3.6.3.28, 3.6.3.29, 3.6.3.3, 3.6.3.30, 3.6.3.31, 3.6.3.32, 3.6.3.33, 3.6.3.34, 3.6.3.35, 3.6.3.36, 3.6.3.37, 3.6.3.38, 3.6.3.39, 3.6.3.4, 3.6.3.40, 3.6.3.41, 3.6.3.42, 3.6.3.43, 3.6.3.44, 3.6.3.46, 3.6.3.47, 3.6.3.48, 3.6.3.49, 3.6.3.5, 3.6.3.50, 3.6.3.51, 3.6.3.52, 3.6.3.53, 3.6.3.54, 3.6.3.6, 3.6.3.7, 3.6.3.8, 3.6.3.9, 3.6.4.1, 3.6.4.10, 3.6.4.11, 3.6.4.12, 3.6.4.13, 3.6.4.2, 3.6.4.3, 3.6.4.4, 3.6.4.5, 3.6.4.6, 3.6.4.7, 3.6.4.8, 3.6.1.-
   ATP + H2O -> ADP + H+ + Phosphate  (cytosol)
   Genes: PA14_65420
   Rhea 13065, 13066; KEGG R00086; MetaNetX MNXR96131

49. Nucleoside triphosphate pyrophosphorylase (xtp) (NTPP11), EC 3.6.1.66, 3.6.1.-
   H2O + XTP -> H+ + Diphosphate + Xanthosine 5'-phosphate  (cytosol)
   Genes: PA14_05050
   Rhea 28610, 28611; KEGG R02720; MetaNetX MNXR102051

50. Nucleoside triphosphate pyrophosphorylase (atp) (NTPP6), EC 3.6.1.8, 3.6.1.9
   ATP + H2O -> AMP + H+ + Diphosphate  (cytosol)
   Genes: PA14_52160
   Rhea 14245, 14246; KEGG R00087; MetaNetX MNXR102054

51. Nucleoside triphosphate pyrophosphorylase (itp) (NTPP9), EC 3.6.1.8, 3.6.1.-, 3.6.1.9, 3.6.1.66
   H2O + ITP -> H+ + IMP + Diphosphate  (cytosol)
   Genes: PA14_05050
   Rhea 29399, 29400; KEGG R00720; MetaNetX MNXR102056

52. Phosphoribosylaminoimidazolesuccinocarboxamide synthase (PRASCSi), EC 6.3.2.6
   5-amino-1-(5-phospho-D-ribosyl)imidazole-4-carboxylate + L-Aspartate + ATP -> (S)-2-[5-Amino-1-(5-phospho-D-ribosyl)imidazole-4-carboxamido]succinate + ADP + H+ + Phosphate  (cytosol)
   Genes: PA14_51240
   Rhea 22628, 22629; KEGG R04591; MetaNetX MNXR108987

53. Pyruvate kinase (PYK), EC 2.7.1.40
   ADP + H+ + Phosphoenolpyruvate -> ATP + Pyruvate  (cytosol)
   Genes: PA14_45050 or PA14_56240
   Rhea 18157, 18158; KEGG R00200; MetaNetX MNXR103371

54. Ribonucleoside-diphosphate reductase (ADP) (RNDR1), EC 1.17.4.1
   ADP + Reduced thioredoxin -> DADP + H2O + Oxidized thioredoxin  (cytosol)
   Genes: PA14_49470 and PA14_49460 and PA14_69200
   KEGG R02017; MetaNetX MNXR104060

55. Ribonucleoside-diphosphate reductase (GDP) (RNDR2), EC 1.17.4.1
   GDP + Reduced thioredoxin -> DGDP + H2O + Oxidized thioredoxin  (cytosol)
   Genes: PA14_49470 and PA14_49460 and PA14_69200
   KEGG R02019; MetaNetX MNXR104062

56. Deoxyguanylate kinase (dGMP:ATP) (DGK1), EC 2.7.4.8, 2.7.4.12, 2.7.4.13
   ATP + DGMP <-> ADP + DGDP  (cytosol)
   Genes: PA14_70440
   Rhea 12697, 12698; KEGG R02090; MetaNetX MNXR97320

57. Nucleoside-diphosphate kinase (ATP:dGDP) (NDPK5), EC 2.7.4.6
   ATP + DGDP <-> ADP + DGTP  (cytosol)
   Genes: PA14_14820
   Rhea 27690, 27691; KEGG R01857; MetaNetX MNXR96118

58. Nucleoside triphosphate tripolyhydrolase (NTPTP1), EC 3.1.5.1
   DGTP + H2O -> Deoxyguanosine + Inorganic triphosphate  (cytosol)
   Genes: PA14_49840 or PA14_24730
   Rhea 15193, 15194; KEGG R01856; MetaNetX MNXR102057

59. Nucleoside triphosphate pyrophosphorylase (dgtp) (NTPP1), EC 3.6.1.19, 3.6.1.-, 3.6.1.9, 3.6.1.8
   DGTP + H2O -> DGMP + H+ + Diphosphate  (cytosol)
   Genes: PA14_52160
   Rhea 28362, 28363; KEGG R01855; MetaNetX MNXR102049

60. 5'-nucleotidase (dGMP) (NTD8), EC 3.1.3.89, 3.1.3.5
   DGMP + H2O -> Deoxyguanosine + Phosphate  (cytosol)
   Genes: PA14_17450
   Rhea 29379, 29380; KEGG R01968; MetaNetX MNXR102038

61. Sulfate adenylyltransferase (SADT), EC 2.7.7.4, 2.7.1.25
   ATP + H+ + Sulfate -> Adenosine 5'-phosphosulfate + Diphosphate  (cytosol)
   Genes: PA14_57710 and PA14_57720
   Rhea 18133, 18134; KEGG R00529; MetaNetX MNXR104240

62. Adenylyl-sulfate kinase (ADSK), EC 2.7.1.25, 2.7.7.4
   Adenosine 5'-phosphosulfate + ATP -> ADP + H+ + 3'-Phosphoadenylyl sulfate  (cytosol)
   Genes: PA14_57720 and PA14_57710
   Rhea 24152, 24153; KEGG R00509; MetaNetX MNXR95159

63. ATP maintenance requirement (ATPM), EC 3.6.4.13, 3.6.3.44, 3.6.4.12, 3.6.3.43, 3.6.4.11, 3.6.3.42, 3.6.4.10, 3.6.3.49, 3.6.3.48, 3.6.3.47, 3.6.3.46, 3.6.3.52, 3.6.3.51, 3.6.3.50, 3.6.3.12, 3.6.4.1, 3.6.3.11, 3.6.4.2, 3.6.3.10, 3.6.3.54, 3.6.4.3, 3.6.3.53, 3.6.4.4, 3.6.3.16, 3.6.4.5, 3.6.3.15, 3.6.4.6, 3.6.3.14, 3.6.4.7, 3.6.4.8, 3.6.4.9, 3.6.3.19, 3.6.3.18, 3.6.3.17, 3.6.3.23, 3.6.3.22, 3.6.3.21, 3.6.3.20, 3.6.3.27, 3.6.3.26, 3.6.3.25, 3.6.3.24, 3.6.3.29, 3.6.3.28, 3.6.3.30, 3.6.3.2, 3.6.3.34, 3.6.1.5, 3.6.3.3, 3.6.3.33, 3.6.3.32, 3.6.3.4, 3.6.3.31, 3.6.3.5, 3.6.1.8, 3.6.3.38, 3.6.3.6, 3.6.3.37, 3.6.3.7, 3.6.3.36, 3.6.3.8, 3.6.3.35, 3.6.3.9, 3.6.1.15, 3.6.3.39, 3.6.3.41, 3.6.3.40, 3.6.1.3, 3.6.3.1
   ATP + H2O -> ADP + H+ + Phosphate  (cytosol)
   Genes: unknown gene
   Rhea 13068, 13067; KEGG R00086; MetaNetX MNXR96131

64. Nucleoside triphosphate pyrophosphorylase (gtp) (NTPP2), EC 3.6.1.8, 3.6.1.-, 3.6.1.9
   GTP + H2O -> GMP + H+ + Diphosphate  (cytosol)
   Genes: PA14_52160
   Rhea 29391, 29392; KEGG R00426; MetaNetX MNXR102052

Genes: PA14_01830, PA14_36345, PA14_69610, PA14_22620, PA14_44500, PA14_57720, PA14_57710, PA14_30110, PA14_65230, PA14_64200, PA14_44850, PA14_07700, PA14_68350, PA14_16700, PA14_70440, PA14_52050, PA14_15890, PA14_23920, PA14_15340, PA14_01760, PA14_69220, PA14_52180, PA14_04420, PA14_45930, PA14_42220, PA14_16500, PA14_72420, PA14_49890, PA14_44770, PA14_01660, PA14_61460, PA14_44740, PA14_44710, PA14_44760, PA14_15310, PA14_14820, PA14_17450, PA14_65420, PA14_05050, PA14_52160, PA14_49840, PA14_24730, PA14_65690, PA14_53140, PA14_21190, PA14_14530, PA14_56790, PA14_05600, PA14_70470, PA14_64220, PA14_51240, PA14_45050, PA14_56240, PA14_49470, PA14_49460, PA14_69200, PA14_44860, PA14_64350, PA14_64370, PA14_64390, PA14_64335, PA14_64650, PA14_64660, PA14_64670, PA14_64680, PA14_69940, PA14_44140, PA14_34050, PA14_44820